2-oxoglutarate decarboxylation to succinyl-CoA

Source: MetaCyc pathway diagram

Identifier: PWY-5084

Processes:
1. a [2-oxoglutarate dehydrogenase E2 protein] N6-S-succinyldihydrolipoyl-L-lysine + coenzyme A => a [2-oxoglutarate dehydrogenase E2 protein] N6-dihydrolipoyl-L-lysine + succinyl-CoA
   catalysed by: 2-oxoglutarate dehydrogenase complex, (E2) inner core
2. NAD+ + a [2-oxoglutarate dehydrogenase E2 protein] N6-dihydrolipoyl-L-lysine <=> H+ + NADH + a [2-oxoglutarate dehydrogenase E2 protein] N6-lipoyl-L-lysine
   catalysed by: PdhD; dihydrolipoyl dehydrogenase; Synpcc7942_1198; Lpd
3. H+ + 2-oxoglutarate + a [2-oxoglutarate dehydrogenase E2 protein] N6-lipoyl-L-lysine => a [2-oxoglutarate dehydrogenase E2 protein] N6-S-succinyldihydrolipoyl-L-lysine + CO2
   catalysed by: 2-oxoglutarate dehydrogenase complex E1 dimer; SucA
